Caption: CFPWV, carotid-femoral pulse wave velocity. CVR, cerebrovascular resistance. WMH, white matter hyperintensities. TIE, total indirect effect. Model numbers are denoted by path subscripts. Residual direct effects are labeled as path A in each model, and the indirect effects are labeled with relevant groupings of letters B-F as needed. Variables were entered as z-scores standardized by sex. The effect size ± bootstrapped SE and bias-corrected bootstrapped 95% confidence intervals are reported for all paths. Models adjusted for age, height, weight, heart rate, diabetes mellitus, prior cardiovascular disease, use of antihypertensive and lipid-lowering medication, blood glucose, total and high-density lipoprotein cholesterol levels, triglycerides, smoking, education level, and depressive symptoms.
Paper: CEREBROVASCULAR DAMAGE MEDIATES RELATIONS BETWEEN AORTIC STIFFNESS AND MEMORY. Leroy L. Cooper, et al. Hypertension. ;67(1):176-182. PMC4679440, F1
Pathway figure: CEREBROVASCULAR DAMAGE MEDIATES RELATIONS BETWEEN AORTIC STIFFNESS AND MEMORY
